Curated chemical-gene interactions, Comparative Toxicogenomics Database (part 7 of 21)
Organism: Rattus norvegicus

- [the compound results in increased abundance of Cadmium] which results in decreased expression of GCLC mRNA (PMID 37819390)
- [the compound results in increased abundance of Cadmium] which results in increased expression of GCLC mRNA (PMID 30696534)
- the compound results in increased expression of and results in increased activity of GCLC protein (PMID 11254161)
- GCLC affects the reaction [NFE2L2 protein results in decreased susceptibility to the compound] (PMID 19682480)
- GCLC inhibits the reaction [[sodium arsenite co-treated with the compound co-treated with lead acetate] results in increased expression of SNAI1 mRNA] (PMID 39722890)
- GCLC inhibits the reaction [[sodium arsenite co-treated with the compound co-treated with lead acetate] results in increased expression of SNAI1 protein] (PMID 39722890)
- GCLC inhibits the reaction [[sodium arsenite co-treated with the compound co-treated with lead acetate] results in increased expression of VIM mRNA] (PMID 39722890)
- GCLC inhibits the reaction [[sodium arsenite co-treated with the compound co-treated with lead acetate] results in increased expression of VIM protein] (PMID 39722890)
- GCLC inhibits the reaction [[sodium arsenite co-treated with the compound co-treated with lead acetate] results in increased expression of ZEB1 mRNA] (PMID 39722890)
- GCLC inhibits the reaction [[sodium arsenite co-treated with the compound co-treated with lead acetate] results in increased expression of ZEB1 protein] (PMID 39722890)
- [sodium arsenite co-treated with the compound co-treated with lead acetate] results in decreased expression of GCLC mRNA (PMID 39722890)
- [the compound results in increased abundance of Cadmium] which results in increased expression of GCLM mRNA (PMID 39012411)
- [the compound results in increased abundance of Cadmium] which results in increased expression of GDAP1L1 mRNA (PMID 39012411)
- [the compound results in increased abundance of Cadmium] which results in increased expression of GDF1 mRNA (PMID 39012411)
- [the compound results in increased abundance of Cadmium] which results in increased expression of GDF9 mRNA (PMID 39012411)
- [the compound co-treated with sodium arsenite co-treated with lead acetate] results in decreased expression of GFAP protein (PMID 20829427)
- CR8 compound inhibits the reaction [[sodium arsenite co-treated with lead acetate co-treated with the compound] results in decreased expression of GFAP protein] (PMID 24481447)
- [sodium arsenite co-treated with the compound co-treated with lead acetate] results in increased expression of GFAP protein (PMID 26396915)
- [sodium arsenite co-treated with lead acetate co-treated with the compound] promotes the reaction [PPARG protein binds to GFAP promoter] (PMID 24481447)
- [sodium arsenite co-treated with lead acetate co-treated with the compound] results in decreased expression of GFAP mRNA (PMID 24481447)
- [sodium arsenite co-treated with lead acetate co-treated with the compound] results in decreased expression of GFAP protein (PMID 24481447)
- [[sodium arsenite co-treated with lead acetate co-treated with the compound] results in increased phosphorylation of and results in increased activity of PPARG protein] which results in decreased expression of GFAP protein (PMID 24481447)
- [the compound results in increased abundance of Cadmium] which results in decreased expression of GFRA3 mRNA (PMID 39012411)
- [the compound results in increased abundance of Cadmium] which results in decreased expression of GGPS1 mRNA (PMID 39012411)
- [the compound results in increased abundance of Cadmium] which results in increased activity of GGT1 protein (PMID 26089033)
- Grape Seed Proanthocyanidins inhibits the reaction [[the compound results in increased abundance of Cadmium] which results in increased activity of GGT1 protein] (PMID 26089033)
- Plant Extracts inhibits the reaction [the compound results in increased activity of GGT1 protein] (PMID 23961183)
- Telmisartan inhibits the reaction [the compound results in increased expression of GGT1 protein] (PMID 23750309)
- [the compound results in increased abundance of Cadmium] which results in increased expression of GKN1 mRNA (PMID 39012411)
- [the compound results in increased abundance of Cadmium] which results in increased expression of GLI1 mRNA (PMID 39012411)
- [the compound results in increased abundance of Cadmium] which results in decreased expression of GLIS2 mRNA (PMID 39012411)
- [the compound results in increased abundance of Cadmium] which results in increased expression of GLOD5 mRNA (PMID 39012411)
- [the compound results in increased abundance of Cadmium] which results in decreased expression of GLS mRNA (PMID 39012411)
- [sodium arsenite co-treated with lead acetate co-treated with the compound] results in decreased expression of GLUL protein (PMID 23680456)
- [the compound results in increased abundance of Cadmium] which results in increased expression of GLYAT mRNA (PMID 39012411)
- [the compound results in increased abundance of Cadmium] which results in increased expression of GLYATL2 mRNA (PMID 39012411)
- [the compound results in increased abundance of Cadmium] which results in decreased expression of GMDS mRNA (PMID 39012411)
- [the compound results in increased abundance of Cadmium] which results in decreased expression of GMPPA mRNA (PMID 39012411)
- [the compound results in increased abundance of Cadmium] which results in increased expression of GMPR mRNA (PMID 39012411)
- [the compound results in increased abundance of Cadmium] which results in increased expression of GNAT1 mRNA (PMID 39012411)
- [the compound results in increased abundance of Cadmium] which results in decreased expression of GNG5 mRNA (PMID 39012411)
- [the compound results in increased abundance of Cadmium] which results in increased expression of GNMT mRNA (PMID 39012411)
- [the compound results in increased abundance of Cadmium] which results in decreased expression of GNRH1 mRNA (PMID 39012411)
- [the compound results in increased abundance of Cadmium] which results in increased expression of GORAB mRNA (PMID 39012411)
- Ascorbic Acid inhibits the reaction [the compound results in increased secretion of GOT1 protein] (PMID 38284084)
- Metformin inhibits the reaction [the compound results in increased secretion of GOT1 protein] (PMID 38284084)
- taxifolin inhibits the reaction [the compound results in increased secretion of GOT1 protein] (PMID 38284084)
- [the compound results in increased abundance of Cadmium] which results in decreased expression of GP1BB mRNA (PMID 39012411)
- [the compound results in increased abundance of Cadmium] which results in decreased expression of GPR146 mRNA (PMID 39012411)
- [the compound results in increased abundance of Cadmium] which results in decreased expression of GPR149 mRNA (PMID 39012411)
- [the compound results in increased abundance of Cadmium] which results in decreased expression of GPR176 mRNA (PMID 39012411)
- [the compound results in increased abundance of Cadmium] which results in increased expression of GPR61 mRNA (PMID 39012411)
- [the compound results in increased abundance of Cadmium] which results in decreased expression of GPRC5C mRNA (PMID 39012411)
- Ascorbic Acid inhibits the reaction [the compound results in increased secretion of GPT protein] (PMID 38284084)
- [the compound results in increased abundance of Cadmium] which results in increased activity of GPT protein (PMID 26089033, 31390532, 31639282)
- Chlorogenic Acid inhibits the reaction [[the compound results in increased abundance of Cadmium] which results in increased activity of GPT protein] (PMID 31390532)
- Curcumin inhibits the reaction [the compound results in increased activity of GPT protein] (PMID 29421648)
- dendropanoxide inhibits the reaction [[the compound results in increased abundance of Cadmium] which results in increased activity of GPT protein] (PMID 36718047)
- Fatty Acids, Omega-3 inhibits the reaction [[[nickel chloride results in increased abundance of Nickel] co-treated with [the compound results in increased abundance of Cadmium]] results in increased activity of GPT protein] (PMID 31639282)
- Grape Seed Proanthocyanidins inhibits the reaction [[the compound results in increased abundance of Cadmium] which results in increased activity of GPT protein] (PMID 26089033)
- kolaviron inhibits the reaction [the compound results in increased activity of GPT protein] (PMID 22356231)
- Metformin inhibits the reaction [the compound results in increased secretion of GPT protein] (PMID 38284084)
- [[nickel chloride results in increased abundance of Nickel] co-treated with [the compound results in increased abundance of Cadmium]] results in increased activity of GPT protein (PMID 31639282)
- Plant Extracts inhibits the reaction [the compound results in increased activity of GPT protein] (PMID 23961183, 25022247)
- Plant Extracts inhibits the reaction [the compound results in increased expression of GPT protein] (PMID 23717155)
- Quercetin inhibits the reaction [the compound results in increased activity of GPT protein] (PMID 22356231)
- Silymarin inhibits the reaction [[the compound results in increased abundance of Cadmium] which results in increased activity of GPT protein] (PMID 36718047)
- taxifolin inhibits the reaction [the compound results in increased secretion of GPT protein] (PMID 38284084)
- [the compound co-treated with lead acetate co-treated with manganese chloride] results in increased activity of GPX1 protein (PMID 27599793)
- Fra a 1 allergen, Fragaria ananassa inhibits the reaction [the compound results in decreased expression of GPX1 protein] (PMID 28110594)
- protocatechuic acid inhibits the reaction [the compound results in decreased expression of GPX1 mRNA] (PMID 32392679)
- [Sodium Selenite co-treated with coenzyme Q10] inhibits the reaction [the compound results in decreased activity of GPX1 protein] (PMID 37967787)
- [the compound results in increased abundance of Cadmium] which results in decreased expression of GPX3 protein (PMID 36868496)
- Triiodothyronine inhibits the reaction [[the compound results in increased abundance of Cadmium] which results in decreased expression of GPX3 protein] (PMID 36868496)
- [the compound results in increased abundance of Cadmium] which results in decreased expression of GPX4 mRNA (PMID 34558789)
- MIR34A mRNA affects the reaction [[the compound results in increased abundance of Cadmium] which results in decreased expression of GPX4 mRNA] (PMID 34558789)
- Sodium Selenite inhibits the reaction [the compound results in decreased expression of GPX4 mRNA] (PMID 20643113)
- [the compound results in increased abundance of Cadmium] which results in decreased expression of GPX8 mRNA (PMID 39012411)
- [the compound results in increased abundance of Cadmium] which results in increased expression of GRAMD1C mRNA (PMID 39012411)
- [the compound results in increased abundance of Cadmium] which results in decreased expression of GRB2 mRNA (PMID 39012411)
- [the compound co-treated with diallyl disulfide] results in decreased expression of GRHL1 mRNA (PMID 31077537)
- [the compound results in increased abundance of Cadmium] which results in increased expression of GRIA3 mRNA (PMID 39012411)
- [the compound results in increased abundance of Cadmium] which results in increased expression of GRIK1 mRNA (PMID 39012411)
- Quercetin inhibits the reaction [the compound results in decreased expression of GRIN1 mRNA] (PMID 37460789)
- Quercetin inhibits the reaction [the compound results in decreased expression of GRIN1 protein] (PMID 37460789)
- Quercetin inhibits the reaction [the compound results in decreased expression of GRIN2A mRNA] (PMID 37460789)
- Quercetin inhibits the reaction [the compound results in decreased expression of GRIN2A protein] (PMID 37460789)
- [the compound results in increased abundance of Cadmium] which results in increased expression of GRIN2C mRNA (PMID 39012411)
- Quercetin inhibits the reaction [the compound results in increased expression of GRP78 mRNA] (PMID 38071864)
- [the compound results in increased abundance of Cadmium] which results in increased expression of GRXCR1 mRNA (PMID 39012411)
- [the compound results in increased abundance of Cadmium] which results in increased expression of GSG1 mRNA (PMID 39012411)
- [the compound results in increased abundance of Cadmium] which results in decreased phosphorylation of GSK3B protein (PMID 36868496)
- Melatonin inhibits the reaction [the compound results in decreased phosphorylation of GSK3B protein] (PMID 31809235)
- Quercetin inhibits the reaction [the compound results in decreased phosphorylation of GSK3B protein] (PMID 37460789)
- Triiodothyronine inhibits the reaction [[the compound results in increased abundance of Cadmium] which results in decreased phosphorylation of GSK3B protein] (PMID 36868496)
- [the compound co-treated with Melatonin] results in decreased expression of GSR mRNA (PMID 21442002)
- [the compound results in increased abundance of Cadmium] which results in decreased activity of GSR protein (PMID 26089033, 35384154)
- coenzyme Q10 inhibits the reaction [the compound results in decreased activity of GSR protein] (PMID 19958828)
- Fra a 1 allergen, Fragaria ananassa inhibits the reaction [the compound results in decreased expression of GSR protein] (PMID 28110594)
- galangin inhibits the reaction [[the compound results in increased abundance of Cadmium] which results in decreased activity of GSR protein] (PMID 35384154)
- Grape Seed Proanthocyanidins inhibits the reaction [[the compound results in increased abundance of Cadmium] which results in decreased activity of GSR protein] (PMID 26089033)
- hesperetin inhibits the reaction [the compound results in decreased activity of GSR protein] (PMID 21134734)
- monoisoamyl-2,3-dimercaptosuccinate inhibits the reaction [the compound results in decreased activity of GSR protein] (PMID 21911053)
- naringenin inhibits the reaction [the compound results in decreased expression of GSR protein] (PMID 19063931)
- Plant Extracts inhibits the reaction [the compound results in decreased activity of GSR protein] (PMID 23961183, 25265456)
- protocatechuic acid inhibits the reaction [the compound results in decreased expression of GSR mRNA] (PMID 32392679)
- Quercetin inhibits the reaction [the compound results in decreased activity of GSR protein] (PMID 16962696)
- tetramethylpyrazine inhibits the reaction [the compound results in decreased activity of GSR protein] (PMID 24200859)
- [Vitamin E co-treated with coenzyme Q10] inhibits the reaction [the compound results in decreased activity of GSR protein] (PMID 19958828)
- Vitamin E inhibits the reaction [the compound results in decreased activity of GSR protein] (PMID 19958828)
- zinc chloride inhibits the reaction [the compound results in increased activity of GSR protein] (PMID 23726800)
- Acetylcysteine inhibits the reaction [the compound results in increased expression of GSTA1 mRNA] (PMID 9152014)
- Buthionine Sulfoximine promotes the reaction [the compound results in increased expression of GSTA1 mRNA] (PMID 9152014)
- 11-fluoro-7-(14,14,15,15-pentafluoro-6-methyl-10-thia-6-azapentadecyl)estra-1,3-5(10)-triene-3,17-diol inhibits the reaction [the compound results in decreased expression of GSTA2 mRNA] (PMID 23135549)
- the compound inhibits the reaction [11-fluoro-7-(14,14,15,15-pentafluoro-6-methyl-10-thia-6-azapentadecyl)estra-1,3-5(10)-triene-3,17-diol results in increased expression of GSTA2 mRNA] (PMID 23135549)
- the compound inhibits the reaction [Ethinyl Estradiol results in decreased expression of GSTA2 mRNA] (PMID 23135549)
- [the compound results in increased abundance of Cadmium] which results in increased expression of GSTA2 mRNA (PMID 39012411)
- [the compound results in increased abundance of Cadmium] which results in decreased expression of GSTA4 mRNA (PMID 26935153)
- Grape Seed Extract inhibits the reaction [[the compound results in increased abundance of Cadmium] which results in decreased expression of GSTA4 mRNA] (PMID 26935153)
- [the compound co-treated with zinc chloride] results in increased expression of GSTP1 protein (PMID 15602745)
- [the compound results in increased abundance of Cadmium] which results in increased expression of GSTP1 mRNA (PMID 29298499, 30696534)
- [the compound results in increased abundance of Cadmium] which results in increased expression of GTF2IRD2 mRNA (PMID 39012411)
- [the compound results in increased abundance of Cadmium] which results in increased expression of GUCA1A mRNA (PMID 39012411)
- [the compound results in increased abundance of Cadmium] which results in increased expression of GUCA2A mRNA (PMID 39012411)
- [the compound results in increased abundance of Cadmium] which results in decreased expression of GXYLT1 mRNA (PMID 39012411)
- Acetylcysteine inhibits the reaction [[the compound results in increased abundance of Cadmium] which results in increased phosphorylation of H2AX protein] (PMID 33031904)
- [the compound results in increased abundance of Cadmium] which results in increased phosphorylation of H2AX protein (PMID 33031904)
- the compound results in increased expression of and results in increased phosphorylation of H2AX protein (PMID 37451666)
- [the compound results in increased abundance of Cadmium] which results in decreased expression of HACL1 mRNA (PMID 39012411)
- [the compound results in increased abundance of Cadmium] which results in decreased expression of HADHA mRNA (PMID 39012411)
- [the compound results in increased expression of IL6 mRNA] which results in increased expression of HAMP mRNA (PMID 21540277)
- [the compound results in increased abundance of Cadmium] which results in increased expression of HAO2 mRNA (PMID 39012411)
- [the compound results in increased abundance of Cadmium] which results in decreased expression of HAPLN2 mRNA (PMID 39012411)
- [the compound results in increased abundance of Cadmium] which results in increased expression of HAVCR1 mRNA (PMID 37244046)
- [the compound results in increased abundance of Cadmium] which results in increased expression of HAVCR1 protein (PMID 35384154, 37244046)
- Calcium Carbonate promotes the reaction [Cholecalciferol inhibits the reaction [[the compound results in increased abundance of Cadmium] which results in increased expression of HAVCR1 mRNA]] (PMID 37244046)
- Calcium Carbonate promotes the reaction [Cholecalciferol inhibits the reaction [[the compound results in increased abundance of Cadmium] which results in increased expression of HAVCR1 protein]] (PMID 37244046)
- Cholecalciferol inhibits the reaction [[the compound results in increased abundance of Cadmium] which results in increased expression of HAVCR1 mRNA] (PMID 37244046)
- Cholecalciferol inhibits the reaction [[the compound results in increased abundance of Cadmium] which results in increased expression of HAVCR1 protein] (PMID 37244046)
- Curcumin inhibits the reaction [the compound results in increased export of HAVCR1 protein] (PMID 29421648)
- galangin inhibits the reaction [[the compound results in increased abundance of Cadmium] which results in increased expression of HAVCR1 protein] (PMID 35384154)
- tetramethylpyrazine inhibits the reaction [the compound results in increased expression of HAVCR1 protein] (PMID 24200859)
- [the compound results in increased abundance of Cadmium] which results in decreased expression of HDAC2 mRNA (PMID 39012411)
- [the compound results in increased abundance of Cadmium] which results in decreased expression of HDC mRNA (PMID 29527696)
- royal jelly inhibits the reaction [[the compound results in increased abundance of Cadmium] which results in decreased expression of HDC mRNA] (PMID 29527696)
- [the compound results in increased abundance of Cadmium] which results in increased expression of HDGFL1 mRNA (PMID 39012411)
- [the compound results in increased abundance of Cadmium] which results in increased expression of HECTD2 mRNA (PMID 39012411)
- [the compound results in increased abundance of Cadmium] which results in decreased expression of HERPUD1 mRNA (PMID 39012411)
- [the compound co-treated with diallyl disulfide] results in increased expression of HES1 mRNA (PMID 31077537)
- [the compound results in increased abundance of Cadmium] which results in increased expression of HGD mRNA (PMID 39012411)
- the compound inhibits the reaction [cobaltous chloride promotes the reaction [HIF1A protein binds to LOX promoter]] (PMID 23161664)
- the compound inhibits the reaction [cobaltous chloride results in increased activity of HIF1A protein] (PMID 14980978)
- the compound inhibits the reaction [[cobaltous chloride results in increased activity of HIF1A protein] which results in decreased susceptibility to Hydrazines] (PMID 14980978)
- the compound inhibits the reaction [cobaltous chloride results in increased expression of HIF1A mRNA] (PMID 23161664)
- [the compound results in increased abundance of Cadmium] which results in increased expression of HIVEP3 mRNA (PMID 39012411)
- [the compound results in increased abundance of Cadmium] which results in decreased expression of HMG20A mRNA (PMID 39012411)
- agomelatine inhibits the reaction [[the compound results in increased abundance of Cadmium] which results in increased expression of HMGB1 protein] (PMID 36356678)
- [the compound results in increased abundance of Cadmium] which results in increased expression of HMGB1 protein (PMID 36356678)
- Ascorbic Acid inhibits the reaction [the compound results in decreased expression of HMGCL mRNA] (PMID 38284084)
- Metformin inhibits the reaction [the compound results in decreased expression of HMGCL mRNA] (PMID 38284084)
- taxifolin inhibits the reaction [the compound results in decreased expression of HMGCL mRNA] (PMID 38284084)
- 3,3',4,5'-tetrahydroxystilbene inhibits the reaction [the compound results in decreased expression of HMOX1 mRNA] (PMID 31496657)
- 3,3',4,5'-tetrahydroxystilbene inhibits the reaction [the compound results in decreased expression of HMOX1 protein] (PMID 31496657)
- acetovanillone inhibits the reaction [the compound results in decreased expression of HMOX1 protein] (PMID 37002251)
- acetovanillone promotes the reaction [Carvedilol inhibits the reaction [the compound results in decreased expression of HMOX1 protein]] (PMID 37002251)
- Acetylcysteine inhibits the reaction [the compound results in increased expression of HMOX1 mRNA] (PMID 9152014)
- Acetylcysteine inhibits the reaction [the compound results in increased expression of HMOX1 protein] (PMID 24401988)
- agomelatine inhibits the reaction [[the compound results in increased abundance of Cadmium] which results in decreased activity of HMOX1 protein] (PMID 37819390)
- agomelatine inhibits the reaction [[the compound results in increased abundance of Cadmium] which results in decreased expression of HMOX1 mRNA] (PMID 37819390)
- brusatol inhibits the reaction [[the compound results in increased abundance of Cadmium] which results in increased expression of HMOX1 protein] (PMID 34695510)
- Buthionine Sulfoximine promotes the reaction [the compound results in increased expression of HMOX1 mRNA] (PMID 9152014)
- Buthionine Sulfoximine promotes the reaction [the compound results in increased expression of HMOX1 protein] (PMID 24401988)
- [the compound results in increased abundance of Cadmium] which results in decreased activity of HMOX1 protein (PMID 37819390)
- [the compound results in increased abundance of Cadmium] which results in decreased expression of HMOX1 mRNA (PMID 32781062, 37819390)
- [the compound results in increased abundance of Cadmium] which results in decreased expression of HMOX1 protein (PMID 36718047, 36868496)
- [the compound results in increased abundance of Cadmium] which results in increased expression of HMOX1 mRNA (PMID 30696534, 34695510, 39012411)
- [the compound results in increased abundance of Cadmium] which results in increased expression of HMOX1 protein (PMID 30933759, 34695510)
- Carvedilol inhibits the reaction [the compound results in decreased expression of HMOX1 protein] (PMID 37002251)
- Carvedilol promotes the reaction [acetovanillone inhibits the reaction [the compound results in decreased expression of HMOX1 protein]] (PMID 37002251)
- Dactinomycin inhibits the reaction [the compound results in increased expression of HMOX1 mRNA] (PMID 15582353)
- dendropanoxide inhibits the reaction [[the compound results in increased abundance of Cadmium] which results in decreased expression of HMOX1 protein] (PMID 36718047)
- HMOX1 affects the reaction [NFE2L2 protein results in decreased susceptibility to the compound] (PMID 19682480)
- [lead chloride co-treated with the compound co-treated with Mercuric Chloride co-treated with sodium arsenite] results in decreased expression of HMOX1 protein (PMID 36646412)
- Melatonin inhibits the reaction [the compound affects the expression of HMOX1 mRNA] (PMID 16948784)
- Melatonin inhibits the reaction [the compound results in increased expression of HMOX1 mRNA] (PMID 20197452)
- NFE2L2 mutant form inhibits the reaction [the compound results in increased expression of HMOX1 protein] (PMID 19682480)
- NFE2L2 protein affects the reaction [[the compound results in increased abundance of Cadmium] which results in increased expression of HMOX1 protein] (PMID 34695510)
- Qing Ye Dan inhibits the reaction [the compound results in decreased expression of HMOX1 protein] (PMID 28992620)
- Quercetin inhibits the reaction [the compound results in decreased expression of HMOX1 protein] (PMID 37460789)
- Silymarin inhibits the reaction [[the compound results in increased abundance of Cadmium] which results in decreased expression of HMOX1 protein] (PMID 36718047)
- Sodium Selenite inhibits the reaction [[lead chloride co-treated with the compound co-treated with Mercuric Chloride co-treated with sodium arsenite] results in decreased expression of HMOX1 protein] (PMID 36646412)
- [spermine nitric oxide complex results in increased expression of HMOX1 mRNA] which results in decreased susceptibility to the compound (PMID 15582353)
- Triiodothyronine inhibits the reaction [[the compound results in increased abundance of Cadmium] which results in decreased expression of HMOX1 protein] (PMID 36868496)
- wogonin inhibits the reaction [[the compound results in increased abundance of Cadmium] which results in decreased expression of HMOX1 mRNA] (PMID 32781062)
- [zinc chloride co-treated with Sodium Selenite] inhibits the reaction [[lead chloride co-treated with the compound co-treated with Mercuric Chloride co-treated with sodium arsenite] results in decreased expression of HMOX1 protein] (PMID 36646412)
- [the compound co-treated with Melatonin] results in decreased expression of HMOX2 mRNA (PMID 21442002)
- [the compound results in increased abundance of Cadmium] which results in decreased expression of HNMT mRNA (PMID 39012411)
- [the compound results in increased abundance of Cadmium] which results in increased expression of HNRNPD mRNA (PMID 39012411)
- [the compound results in increased abundance of Cadmium] which results in increased expression of HRC mRNA (PMID 39012411)
- [the compound results in increased abundance of Cadmium] which results in decreased expression of HS3ST2 mRNA (PMID 39012411)
- [the compound results in increased abundance of Cadmium] which results in decreased expression of HSD11B2 mRNA (PMID 35384129)
- [the compound results in increased abundance of Cadmium] which results in decreased expression of HSD11B2 protein (PMID 35384129)
- [Sodium Selenite results in increased abundance of Selenium] inhibits the reaction [[the compound results in increased abundance of Cadmium] which results in decreased expression of HSD11B2 mRNA] (PMID 35384129)
- [Sodium Selenite results in increased abundance of Selenium] inhibits the reaction [[the compound results in increased abundance of Cadmium] which results in decreased expression of HSD11B2 protein] (PMID 35384129)
- [the compound results in increased abundance of Cadmium] which affects the expression of HSD17B3 mRNA (PMID 31654709)
- [the compound results in increased abundance of Cadmium] which affects the expression of HSD17B3 protein (PMID 31654709)
- [the compound results in increased abundance of Cadmium] which results in decreased expression of HSD17B3 mRNA (PMID 26935153, 32781062)
- Grape Seed Extract inhibits the reaction [[the compound results in increased abundance of Cadmium] which results in decreased expression of HSD17B3 mRNA] (PMID 26935153)
- wogonin inhibits the reaction [[the compound results in increased abundance of Cadmium] which results in decreased expression of HSD17B3 mRNA] (PMID 32781062)
- 3,3',4,5'-tetrahydroxystilbene inhibits the reaction [the compound results in decreased expression of and results in decreased activity of HSD3B1 protein] (PMID 31496657)
- the compound results in decreased expression of and results in decreased activity of HSD3B1 protein (PMID 31496657)
- [the compound results in increased abundance of Cadmium] which results in decreased expression of HSD3B1 mRNA (PMID 29527696, 32781062)
- Grape Seed Extract inhibits the reaction [[the compound results in increased abundance of Cadmium] which results in decreased expression of HSD3B1 mRNA] (PMID 26935153)
- royal jelly inhibits the reaction [[the compound results in increased abundance of Cadmium] which results in decreased expression of HSD3B1 mRNA] (PMID 29527696)
- wogonin inhibits the reaction [[the compound results in increased abundance of Cadmium] which results in decreased expression of HSD3B1 mRNA] (PMID 32781062)
- [the compound results in increased abundance of Cadmium] which results in decreased expression of HSD3B2 mRNA (PMID 26935153)

Compound: Cadmium Chloride (MeSH D019256)
